Relations of Homo sapiens GAL3ST3 in Comparative Toxicogenomics Database, through Pathway Commons

GAL3ST3 is affected by 4,4'-sulfonyldiphenol [PMID 31601247]; aflatoxin B1 [PMID 30157460]; amiodarone [PMID 19774075]; aristolochic acid A [PMID 33212167]; benzo[a]pyrene [PMID 27901495]; sunitinib [PMID 31533062]; valproic acid [PMID 28001369, 29154799].